hsa-miR-6756-5p
Mus musculus, miRTarBase

Content: experimentally tested microRNA to target interactions; genes are those of the organism named

Weak evidence from HITS-CLIP聽, PMID 24038734 (1):
Zswim1
